XPO1 (Homo sapiens): relations recorded in PhosphoSitePlus

XPO1 has its phosphorylation controlled by CDK1 [PMID 18669648, 18691976, 20068231, 20097925, 20815410, 23186163 and 8 more]; STK38 [PMID 15302935, 21983960, 22424773, 23186163, 24719451, 25159151 and 2 more].
XPO1 has its state changed by CDK1 [PMID 18669648, 18691976, 20068231, 20097925, 20815410, 21878504 and 10 more].